METRNL (Homo sapiens): relations recorded in Comparative Toxicogenomics Database
This database curates links between chemicals and genes. Its gene-to-gene pairs are inferred by rule, often only because both genes are linked to the same chemical, so the cited papers may not show a direct effect.

METRNL has its expression controlled by ESR2 [PMID 20404318]; INS [PMID 28628672]; NOG [PMID 27188386].
METRNL is affected by 17beta-estradiol [PMID 20106945, 20404318]; 3-isobutyl-1-methyl-7H-xanthine [PMID 28628672]; 8-Br-cAMP [PMID 22079614]; Arsenic [PMID 32525701]; Lactic Acid [PMID 30851411]; Licochalcone B [PMID 33647349]; N(alpha)-methyl-L-tryptophan [PMID 31054353]; N-methyl-4-phenylpyridinium [PMID 24810058]; Silver [PMID 26014281]; T-2 toxin [PMID 31863870]; Zinc deficiency [PMID 18593933]; aflatoxin B1 [PMID 20106945, 21641981, 22100608, 27153756]; aldehyde [PMID 25014914]; all-trans-retinoic acid [PMID 33167477]; azathioprine [PMID 22623647]; benzo[a]pyrene [PMID 21632981, 21871943, 22316170, 26238291, 27901495, 32234424]; benzo[a]pyrene diol epoxide I [PMID 26238291]; bisphenol A [PMID 25181051, 30903817, 31601247]; bisphenol F [PMID 28628672]; butanal [PMID 26079696]; cadmium atom [PMID 35301059]; calcitriol [PMID 16002434]; copper(II) sulfate [PMID 19549813]; crocidolite asbestos [PMID 29523930]; cyclosporin A [PMID 19770486, 20106945, 21632981, 25562108, 27989131].
METRNL is affected by dexamethasone [PMID 25047013, 28628672]; diallyl trisulfide [PMID 34995734]; dioxygen [PMID 26516004]; dorsomorphin [PMID 27188386]; ethyl methanesulfonate [PMID 23649840]; formaldehyde [PMID 18045764, 23649840]; fulvestrant [PMID 31601247]; hydrogen peroxide [PMID 20044591]; indometacin [PMID 28628672]; methyl methanesulfonate [PMID 23649840]; methylarsonous acid [PMID 23487506]; methylmercury chloride [PMID 28001369]; niclosamide [PMID 36318118]; obeticholic acid [PMID 27939613]; ozone [PMID 35430440]; panobinostat [PMID 26272509, 27188386]; paracetamol [PMID 21420995, 29067470, 33387578]; pentanal [PMID 26079696]; perfluorononanoic acid [PMID 32588087]; phenobarbital [PMID 19159669]; phenylmercury acetate [PMID 26272509, 27188386]; propanal [PMID 26079696]; quercetin [PMID 21632981]; rotenone [PMID 29955902]; silicon dioxide [PMID 25895662].
METRNL is affected by sunitinib [PMID 31533062]; trichostatin A [PMID 24935251, 26272509, 27188386, 28542535]; tris(2-butoxyethyl) phosphate [PMID 29024780]; urethane [PMID 28818685]; valproic acid [PMID 17963808, 23179753, 24383497, 24935251, 25979313, 26272509 and 2 more]; zoledronic acid [PMID 24714768].